Reaction: castasterone = 26-hydroxycastasterone
Not balanced or not checked.
Compounds:
- castasterone (MNXM736443; chebi:23051), C28H48O5, charge 0, SMILES CC(C)[C@H](C)[C@@H](O)[C@H](O)[C@@H](C)[C@H]1CC[C@H]2[C@@H]3CC(=O)[C@H]4C[C@H](O)[C@H](O)C[C@]4(C)[C@H]3CC[C@]12C
- 26-hydroxycastasterone (MNXM741802; metacycM:CPD-12500), C28H48O6, charge 0, SMILES CC(CO)[C@H](C)[C@@H](O)[C@H](O)[C@@H](C)C1CCC2C3CC(=O)[C@H]4C[C@H](O)[C@H](O)C[C@]4(C)C3CC[C@@]21C

The same reaction in each source database:
- ModelSEED: Castasterone = 26-Hydroxycastasterone

Names: R09761
EC numbers: 1.14.-.-
Source identifiers: ModelSEED rxn16605
MetaNetX MNXR173833
